EC 4.4.1.28: L-cysteine desulfidase (BRENDA)
BRENDA pathways: cysteine metabolism; methionine metabolism
KEGG pathways: Biosynthesis of secondary metabolites; Cysteine and methionine metabolism
MetaCyc pathways: D-serine degradation; L-cysteine degradation II; L-methionine biosynthesis I; L-methionine biosynthesis II; L-serine degradation; L-tryptophan degradation II (via pyruvate); felinine and 3-methyl-3-sulfanylbutan-1-ol biosynthesis; glutathione-mediated detoxification I; glycine betaine degradation I; glycine betaine degradation III; homocysteine and cysteine interconversion; hydrogen sulfide biosynthesis II (mammalian); purine nucleobases degradation II (anaerobic)

Protein:
- Treponema denticola, Treponema denticola ATCC 35404, Oryza sativa, Oryza sativa Wuyunjing 7 [Chu 1999, Kurzban 1999, Guo 2017]
- A0A0U5KG73; Lactobacillus delbrueckii subsp. bulgaricus, Lactobacillus delbrueckii subsp. bulgaricus ATCC BAA-365 [Allegrini 2017]
- aecD (Q46061); Corynebacterium glutamicum, Corynebacterium glutamicum ATCC 13032 [Wada 2002]
- DES1 (F4K5T2); Arabidopsis thaliana [Scuffi 2014]
- DES1 (J9WJN8); Brassica napus [Xie 2013]
- lcs (B9X1L2); Prevotella intermedia, Prevotella intermedia ATCC 25611 [Yano 2009]
- MJ1025 (Q58431); Methanocaldococcus jannaschii, Methanocaldococcus jannaschii DSM 2661 [Tchong 2005]
- Q6B7Z5; Pseudomonas sp., Pseudomonas sp. TS1138 [Yu 2007]
- Q8L0X3; Fusobacterium nucleatum [Fukamachi 2002]

Reaction and mechanism:
- 2-aminoprop-2-enoate = 2-iminopropanoate ((1b), spontaneous); Methanocaldococcus jannaschii [Tchong 2005]
- 2-iminopropanoate + H2O = pyruvate + NH3 ((1c), spontaneous); Methanocaldococcus jannaschii [Tchong 2005]
- L-cysteine + H2O = sulfide + NH3 + pyruvate (overall reaction); Methanocaldococcus jannaschii [Tchong 2005]
- L-cysteine = 2-aminoprop-2-enoate + sulfide ((1a)); Methanocaldococcus jannaschii [Tchong 2005]

Natural substrates and products:
- L-cysteine + H2O -> sulfide + NH3 + pyruvate; Treponema denticola, Treponema denticola LC-67, Treponema denticola ATCC 35404 [Chu 1999]
- L-cysteine + H2O -> sulfide + NH3 + pyruvate (hydrogen sulfide generated by L-cysteine desulfhydrase acts upstream of nitric oxide to modulate abscisic acid-dependent stomatal closure); Arabidopsis thaliana [Scuffi 2014]
- L-cysteine + H2O -> sulfide + NH3 + pyruvate (possible involvement in iron-sulfur center biosynthesis); Methanocaldococcus jannaschii, Methanocaldococcus jannaschii DSM 2661 [Tchong 2005]
- L-cysteine + H2O -> sulfide + NH3 + pyruvate (the enzyme is responsible for in vivo cysteine catabolism by Treponema denticola); Treponema denticola [Kurzban 1999]
- L-cysteine + H2O -> sulfide + NH3 + pyruvate (the enzyme plays an important role in L-cysteine degradation in Corynebacterium glutamicum cells); Corynebacterium glutamicum, Corynebacterium glutamicum ATCC 13032 [Wada 2002]

Substrates and products:
- the enzyme shows a clear preference for aminoethyl-L-cysteine together with L-cystine and the non-protein amino acid L-djenkolate. Enzyme additionally acts as cysteine-S-conjugate beta-lyase in vitro, reaction of EC 4.4.1.13, and is able to cleave a cysteinylated substrate precursor into the corresponding thiol. Enzyme has no alpha,gamma-elimination activity towards L-methionine to produce methanethiol; Lactobacillus delbrueckii subsp. bulgaricus, Lactobacillus delbrueckii subsp. bulgaricus ATCC BAA-365 [Allegrini 2017]
- beta-chloro-L-alanine + H2O -> sulfide + ?; Treponema denticola [Kurzban 1999]
- cystathionine + H2O -> NH3 + pyruvate + homocysteine; Treponema denticola, Treponema denticola LC-67, Treponema denticola ATCC 35404 [Chu 1999]
- L-cystathionine + H2O -> NH3 + pyruvate + homocysteine; Lactobacillus delbrueckii subsp. bulgaricus, Lactobacillus delbrueckii subsp. bulgaricus ATCC BAA-365 [Allegrini 2017]
- L-cysteine + H2O -> sulfide + NH3 + pyruvate; Brassica napus, Arabidopsis thaliana, Lactobacillus delbrueckii subsp. bulgaricus, Lactobacillus delbrueckii subsp. bulgaricus ATCC BAA-365 [Xie 2013, Scuffi 2014, Allegrini 2017]
- L-cysteine + H2O -> sulfide + NH3 + pyruvate (DL-homocysteine, cysteinyl glycine, and glutathione are not substrates to produce hydrogen sulfide); Prevotella intermedia, Prevotella intermedia ATCC 25611 [Yano 2009]
- L-cysteine + H2O -> sulfide + NH3 + pyruvate (L-cysteine serves as a poor substrate); Corynebacterium glutamicum, Corynebacterium glutamicum ATCC 13032 [Wada 2002]
- L-cysteine + H2O -> sulfide + NH3 + pyruvate (no activity with DLK-homocysteine, D-cysteine, L-cystine and cystathionine); Fusobacterium nucleatum [Fukamachi 2002]
- L-cysteine + H2O -> sulfide + NH3 + pyruvate (strong preference for L-cysteine over D-cysteine, H2S production is 483-fold slower with D-cysteine than with L-cysteine. It is far more active towards L-cysteine than towards the other standard amino acids that undergo pyridoxal phosphate-dependent beta-elimination reactions (serine, threonine, tryptophan and tyrosine). The enzyme tolerated small modifications to the carboxylate of L-cysteine (i.e., the methyl and ethyl esters of L-cysteine are good substrates), but the smallest possible peptide with an N-terminal cysteine, L-cysteinylglycine, is a very poor substrate); Treponema denticola [Kurzban 1999]
- L-cysteine + H2O -> sulfide + NH3 + pyruvate (the enzyme is very specific for L-cysteine, with no activity being detected with D-cysteine, L-homocysteine, 3-mercaptopropionic acid (cysteine without the amino group), cysteamine (cysteine without the carboxylic acid), or mercaptolactate (the hydroxyl analogue of cysteine)); Methanocaldococcus jannaschii, Methanocaldococcus jannaschii DSM 2661 [Tchong 2005]
- L-cysteine methyl ester + H2O -> sulfide + ?; Treponema denticola [Kurzban 1999]
- L-cystine + H2O -> ?; Lactobacillus delbrueckii subsp. bulgaricus, Lactobacillus delbrueckii subsp. bulgaricus ATCC BAA-365 [Allegrini 2017]
- L-djenkolic acid -> ?; Lactobacillus delbrueckii subsp. bulgaricus [Allegrini 2017]
- S-(2-methyl-4-oxopentan-2-yl)-L-cysteine + H2O -> NH3 + pyruvate + 4-methyl-4-sulfanylpentan-2-one; Lactobacillus delbrueckii subsp. bulgaricus [Allegrini 2017]
- S-aminoethyl-L-cysteine + H2O -> NH3 + pyruvate + cysteamine; Treponema denticola, Lactobacillus delbrueckii subsp. bulgaricus, Lactobacillus delbrueckii subsp. bulgaricus ATCC BAA-365 [Chu 1999, Allegrini 2017]
- S-ethyl-L-cysteine + H2O -> sulfide + ?; Treponema denticola [Kurzban 1999]
- S-methyl-L-cysteine + H2O -> sulfide + ?; Treponema denticola [Kurzban 1999]

Cofactors:
- both the isolated and recombinant enzymes are devoid of pyridoxal 5'-phosphate; Methanocaldococcus jannaschii [Tchong 2005]
- pyridoxal 5'-phosphate; Lactobacillus delbrueckii subsp. bulgaricus [Allegrini 2017]
- pyridoxal 5'-phosphate (dependent on); Treponema denticola [Kurzban 1999]
- pyridoxal 5'-phosphate (required); Prevotella intermedia [Yano 2009]

Metals and ions:
- Fe2+ (the air-inactivated enzyme is activated by reaction with Fe2+ and dithiothreitol in the absence of air); Methanocaldococcus jannaschii [Tchong 2005]
- Iron-sulfur cluster (the air-inactivated enzyme contains 3 mol of iron per subunit); Methanocaldococcus jannaschii [Tchong 2005]
- ZnCl2 (1 mM, completely inhibits); Prevotella intermedia [Yano 2009]

Activators (+):
- 2-mercaptoethanol (0.5 mM, enhances activity); Treponema denticola [Chu 1999]
- dithiothreitol (the air-inactivated enzyme is activated by reaction with Fe2+ and dithiothreitol in the absence of air); Methanocaldococcus jannaschii [Tchong 2005]
- methyl viologen (4 mM, 40% stimulation); Methanocaldococcus jannaschii [Tchong 2005]
- NH4Cl (levels of ammonium content and total enzyme activity are increased in a dose-dependent manner after NH4Cl treatment); Oryza sativa [Guo 2017]

Inhibitors (-):
- not inhibited by Nalpha-p-tosyl-L-lysine chloromethyl ketone, pronase, proteinase K, CaCl2, MgCl2, ZnCl2, PMSF or benzamidine; Treponema denticola [Chu 1999]
- Cyanoborohydride (complete inactivation); Treponema denticola [Kurzban 1999]
- dithiothreitol (0.5 mM); Treponema denticola [Chu 1999]
- EDTA (7.1 mM, 70% inhibition); Methanocaldococcus jannaschii [Tchong 2005]
- glycine; Treponema denticola [Chu 1999]
- glycine (competitive inhibitor); Treponema denticola [Kurzban 1999]
- hydroxylamine; Pseudomonas sp. [Yu 2007]
- hydroxylamine (34.5 mM, 12% inhibition); Methanocaldococcus jannaschii [Tchong 2005]
- iodoacetamide (0.42 mM, half-life: 12 min. 17 mM, preincubation completely abolishes activity); Methanocaldococcus jannaschii [Tchong 2005]
- L-alanine; Treponema denticola [Chu 1999]
- L-alanine (competitive inhibitor); Treponema denticola [Kurzban 1999]
- L-asparagine (less effective inhibitor, Ki-value above 150 mM); Treponema denticola [Chu 1999]
- L-methionine (less effective inhibitor, Ki-value above 150 mM); Treponema denticola [Chu 1999]
- L-serine; Treponema denticola [Chu 1999]
- L-threonine (less effective inhibitor, Ki-value above 150 mM); Treponema denticola [Chu 1999]
- L-tryptophan (competitive inhibitor); Treponema denticola [Kurzban 1999]
- L-valine (less effective inhibitor, Ki-value above 150 mM); Treponema denticola [Chu 1999]
- N-ethylmaleimide (0.42 mM, half-life: 8 min); Methanocaldococcus jannaschii [Tchong 2005]
- pyruvate; Treponema denticola [Kurzban 1999]

Ki:
- 12 mM for L-tryptophan (pH and temperature not specified in the publication, in absence of Brij 35); Treponema denticola [Kurzban 1999]
- 15 mM for L-serine (pH 7.4, 22°C); Treponema denticola [Chu 1999]
- 22 mM for L-alanine (pH 7.4, 22°C); Treponema denticola [Chu 1999]
- 7.4 mM for glycine (pH 7.4, 22°C); Treponema denticola [Chu 1999]

KM:
- 0.1 mM for L-cysteine (pH 9.0, 37°C); Brassica napus [Xie 2013]
- 0.122 mM for L-cysteine (pH 7.5, 37°C, recombinant enzyme purified from Escherichia coli); Fusobacterium nucleatum [Fukamachi 2002]
- 0.155 mM for L-cysteine (pH 7.5, 37°C, enzyme purified from Fusobacterium nucleatum); Fusobacterium nucleatum [Fukamachi 2002]
- 0.27 mM for S-aminoethyl-L-cysteine (pH 8.3, 30°C); Lactobacillus delbrueckii subsp. bulgaricus [Allegrini 2017]
- 0.28 mM for S-ethyl-L-cysteine (pH and temperature not specified in the publication, addition of Brij 35 to the assay buffer); Treponema denticola [Kurzban 1999]
- 0.36 mM for beta-chloro-L-alanine (pH and temperature not specified in the publication, addition of Brij 35 to the assay buffer); Treponema denticola [Kurzban 1999]
- 0.4 mM for L-cysteine (pH 8.3, 30°C); Lactobacillus delbrueckii subsp. bulgaricus [Allegrini 2017]
- 0.4 mM for L-cysteine (pH and temperature not specified in the publication, addition of Brij 35 to the assay buffer); Treponema denticola [Kurzban 1999]
- 0.48 mM for L-djenkolic acid (pH 8.3, 30°C); Lactobacillus delbrueckii subsp. bulgaricus [Allegrini 2017]
- 0.5 mM for S-(2-methyl-4-oxopentan-2-yl)-L-cysteine (pH 8.3, 30°C); Lactobacillus delbrueckii subsp. bulgaricus [Allegrini 2017]
- 0.7 mM for L-cysteine (pH 7.0, 37°C); Prevotella intermedia [Yano 2009]
- 1.26 mM for S-methyl-L-cysteine (pH and temperature not specified in the publication, addition of Brij 35 to the assay buffer); Treponema denticola [Kurzban 1999]
- 1.78 mM for L-cysteine (65°C, pH 6.6, wild-type enzyme); Methanocaldococcus jannaschii [Tchong 2005]
- 2.1 mM for L-cystine (pH 8.3, 30°C); Lactobacillus delbrueckii subsp. bulgaricus [Allegrini 2017]
- 2.3 mM for L-cysteine (pH and temperature not specified in the publication, in absence of Brij 35); Treponema denticola [Kurzban 1999]
- 3.4 mM for L-cysteine (pH 7.4, 22°C); Treponema denticola [Chu 1999]
- 4 mM for L-cystathionine (pH 8.3, 30°C); Lactobacillus delbrueckii subsp. bulgaricus [Allegrini 2017]
- 62 mM for L-cysteine methyl ester (pH and temperature not specified in the publication, addition of Brij 35 to the assay buffer); Treponema denticola [Kurzban 1999]

kcat:
- 10.9 s-1 for L-cysteine (pH and temperature not specified in the publication, in absence of Brij 35); Treponema denticola [Kurzban 1999]
- 11 s-1 for L-cystathionine (pH 8.3, 30°C); Lactobacillus delbrueckii subsp. bulgaricus [Allegrini 2017]
- 12 s-1 for L-cysteine (pH 7.4, 22°C); Treponema denticola [Chu 1999]
- 14.5 s-1 for beta-chloro-L-alanine (pH and temperature not specified in the publication, addition of Brij 35 to the assay buffer); Treponema denticola [Kurzban 1999]
- 17.8 s-1 for S-aminoethyl-L-cysteine (pH 8.3, 30°C); Lactobacillus delbrueckii subsp. bulgaricus [Allegrini 2017]
- 19 s-1 for L-djenkolic acid (pH 8.3, 30°C); Lactobacillus delbrueckii subsp. bulgaricus [Allegrini 2017]
- 2.9 s-1 for L-cysteine (pH 8.3, 30°C); Lactobacillus delbrueckii subsp. bulgaricus [Allegrini 2017]
- 29 s-1 for L-cystine (pH 8.3, 30°C); Lactobacillus delbrueckii subsp. bulgaricus [Allegrini 2017]
- 32 s-1 for L-cysteine methyl ester (pH and temperature not specified in the publication, addition of Brij 35 to the assay buffer); Treponema denticola [Kurzban 1999]
- 39.6 s-1 for L-cysteine (65°C, pH 6.6, wild-type enzyme); Methanocaldococcus jannaschii [Tchong 2005]
- 4 s-1 for S-(2-methyl-4-oxopentan-2-yl)-L-cysteine (pH 8.3, 30°C); Lactobacillus delbrueckii subsp. bulgaricus [Allegrini 2017]
- 5.5 s-1 for L-cysteine (pH and temperature not specified in the publication, addition of Brij 35 to the assay buffer); Treponema denticola [Kurzban 1999]
- 5.95 s-1 for S-methyl-L-cysteine (pH and temperature not specified in the publication, addition of Brij 35 to the assay buffer); Treponema denticola [Kurzban 1999]
- 9.5 s-1 for S-ethyl-L-cysteine (pH and temperature not specified in the publication, addition of Brij 35 to the assay buffer); Treponema denticola [Kurzban 1999]

kcat/KM:
- 14 mM-1 s-1 for L-cystine (pH 8.3, 30°C); Lactobacillus delbrueckii subsp. bulgaricus [Allegrini 2017]
- 22.2 mM-1 s-1 for L-cysteine (65°C, pH 6.6, wild-type enzyme); Methanocaldococcus jannaschii [Tchong 2005]
- 3 mM-1 s-1 for L-cystathionine (pH 8.3, 30°C); Lactobacillus delbrueckii subsp. bulgaricus [Allegrini 2017]
- 40 mM-1 s-1 for L-djenkolic acid (pH 8.3, 30°C); Lactobacillus delbrueckii subsp. bulgaricus [Allegrini 2017]
- 66 mM-1 s-1 for S-aminoethyl-L-cysteine (pH 8.3, 30°C); Lactobacillus delbrueckii subsp. bulgaricus [Allegrini 2017]
- 7 mM-1 s-1 for L-cysteine (pH 8.3, 30°C); Lactobacillus delbrueckii subsp. bulgaricus [Allegrini 2017]
- 8 mM-1 s-1 for S-(2-methyl-4-oxopentan-2-yl)-L-cysteine (pH 8.3, 30°C); Lactobacillus delbrueckii subsp. bulgaricus [Allegrini 2017]

Specific activity:
- 0.066 µmol/min/mg (pH 9.0, 37°C, purified enzyme); Brassica napus [Xie 2013]
- 0.22 µmol/min/mg (65°C, pH 6.6, mutant enzyme C25A); Methanocaldococcus jannaschii [Tchong 2005]
- 2.8 µmol/min/mg (65°C, pH 6.6, mutant enzyme C282A); Methanocaldococcus jannaschii [Tchong 2005]
- 30 µmol/min/mg (65°C, pH 6.6, mutant enzyme D323N); Methanocaldococcus jannaschii [Tchong 2005]
- 4.2 µmol/min/mg (pH 7.0, 37°C); Prevotella intermedia [Yano 2009]
- 49 µmol/min/mg (65°C, pH 6.6, mutant enzyme H139N); Methanocaldococcus jannaschii [Tchong 2005]
- 55.8 µmol/min/mg (65°C, pH 6.6, wild-type enzyme); Methanocaldococcus jannaschii [Tchong 2005]
- 6.5 µmol/min/mg (65°C, pH 6.6, mutant enzyme C322S); Methanocaldococcus jannaschii [Tchong 2005]
- 6.8 µmol/min/mg (65°C, pH 6.6, mutant enzyme C329S); Methanocaldococcus jannaschii [Tchong 2005]

Function:
- metabolism (the enzyme is closely associated with the pathogenesis of Prevotella intermedia); Prevotella intermedia [Yano 2009]
- metabolism (the enzyme is responsible for in vivo cysteine catabolism by Treponema denticola. Unregulated enzyme, with the resulting H2S production being essential to the hemolytic activity); Treponema denticola [Kurzban 1999]
- metabolism (the enzyme is responsible for the H2S production, and may play an important role in plant growth regulators and chemical stimuli responses); Brassica napus [Xie 2013]
- metabolism (the enzyme plays an important role in L-cysteine degradation in Corynebacterium glutamicum cells); Corynebacterium glutamicum [Wada 2002]
- physiological function (hydrogen sulfide generated by L-cysteine desulfhydrase acts upstream of nitric oxide to modulate abscisic acid-dependent stomatal closure); Arabidopsis thaliana [Scuffi 2014]
- physiological function (possible involvement in iron-sulfur center biosynthesis); Methanocaldococcus jannaschii [Tchong 2005]
- physiological function (presence of NH4Cl triggers the induction of L-cysteine desulfhydrase-related H2S production in rice seedling roots. The activity of L-cysteine desulfidase, as well as the enzymes involved in nitrogen metabolism, is significantly increased in the photoperiod sensitivity SE5-overexpression line, whereas it impaired in the SE5-knockdown mutant); Oryza sativa [Guo 2017]
- physiological function (the enzyme could function in vivo as a virulence factor); Treponema denticola [Chu 1999]

Expression:
- down-regulated (BnDES1 expression is significantly down-regulated by cadmium); Brassica napus [Xie 2013]
- up-regulated (abscisic acid and gibberellic acid moderately induce the expression of the enzyme (BnDES1), and the maximal inducible time points are 24 h and 48 h, separately. Kinetin and indole-3-acetic acid induce the BnDES1 transcripts, with the same time point of 12 h for the maximal induction. BnDES1 transcripts are gradually up-regulated during 24 h or 12 h treatment periods by sodium nitroprusside or salicylic acid, and then fall back or keep the higher level until 48 h, respectively. The addition of paraquat brings about the rapid and moderated induction of BnDES1 during 3 h treatment period. BnDES1 transcript is induced sharply by the NaHS and L-cysteine treatments, both with maximum induction at 12 h following treatments); Brassica napus [Xie 2013]

Localisation:
- chloroplast stroma; Arabidopsis thaliana [Scuffi 2014]

Source tissue:
- flower; Brassica napus [Xie 2013]
- root; Oryza sativa [Guo 2017]
- root (from seedling); Brassica napus [Xie 2013]
- seedling (root); Brassica napus [Xie 2013]

Variants:
- C25A (mutation reduces the catalytic efficiency and thermal stability of the enzyme); Methanocaldococcus jannaschii [Tchong 2005]
- C282A (mutation reduces the catalytic efficiency and thermal stability of the enzyme); Methanocaldococcus jannaschii [Tchong 2005]
- C322S (mutation reduces the catalytic efficiency and thermal stability of the enzyme); Methanocaldococcus jannaschii [Tchong 2005]
- C329S (mutation reduces the catalytic efficiency and thermal stability of the enzyme); Methanocaldococcus jannaschii [Tchong 2005]
- C332A/C329A (complete loss of activity); Methanocaldococcus jannaschii [Tchong 2005]
- D198N (mutation resuklts in complete disappearance of the L-cysteine desulfhydrase activity); Prevotella intermedia [Yano 2009]
- D323N (about 45% loss of specific activity); Methanocaldococcus jannaschii [Tchong 2005]
- H139N (about 10% loss of specific activity); Methanocaldococcus jannaschii [Tchong 2005]
- K233N (mutation resuklts in complete disappearance of the L-cysteine desulfhydrase activity); Prevotella intermedia [Yano 2009]
- R365G (mutant enzyme retains catalytic activity as well as the wild-type enzyme); Prevotella intermedia [Yano 2009]
- Y118A (mutation resuklts in complete disappearance of the L-cysteine desulfhydrase activity); Prevotella intermedia [Yano 2009]
- Y59A (mutation resuklts in complete disappearance of the L-cysteine desulfhydrase activity); Prevotella intermedia [Yano 2009]

Subunits:
- x * 33000, SDS-PAGE, enzyme purified from Fusobacterium nucleatum; Fusobacterium nucleatum [Fukamachi 2002]
- x * 33400, calculated from sequence; Fusobacterium nucleatum [Fukamachi 2002]
- x * 34500, calculated from sequence; Brassica napus [Xie 2013]
- x * 35000, SDS-PAGE; Brassica napus [Xie 2013]
- x * 37000, SDS-PAGE, recombinant His6-tagged fusion protein; Fusobacterium nucleatum [Fukamachi 2002]
- x * 44000, SDS-PAGE; Prevotella intermedia [Yano 2009]
- x * 46000, SDS-PAGE; Treponema denticola [Chu 1999]
- tetramer (4 * 45000, SDS-PAGE); Lactobacillus delbrueckii subsp. bulgaricus [Allegrini 2017]
- trimer (3 * 43000, SDS-PAGE); Methanocaldococcus jannaschii [Tchong 2005]

Molecular weight:
- 135000 Da (gel filtration); Methanocaldococcus jannaschii [Tchong 2005]
- 170000 Da (gel filtration); Lactobacillus delbrueckii subsp. bulgaricus [Allegrini 2017]
- 33000 Da (x * 33000, SDS-PAGE, enzyme purified from Fusobacterium nucleatum); Fusobacterium nucleatum [Fukamachi 2002]
- 33400 Da (x * 33400, calculated from sequence); Fusobacterium nucleatum [Fukamachi 2002]
- 34500 Da (x * 34500, calculated from sequence); Brassica napus [Xie 2013]
- 35000 Da (x * 35000, SDS-PAGE); Brassica napus [Xie 2013]
- 37000 Da (x * 37000, SDS-PAGE, recombinant His6-tagged fusion protein); Fusobacterium nucleatum [Fukamachi 2002]
- 43000 Da (3 * 43000, SDS-PAGE); Methanocaldococcus jannaschii [Tchong 2005]
- 44000 Da (x * 44000, SDS-PAGE); Prevotella intermedia [Yano 2009]
- 46000 Da (x * 46000, SDS-PAGE); Treponema denticola [Chu 1999]

pH optimum:
- 7; Prevotella intermedia [Yano 2009]
- 7.4 (assay at); Treponema denticola [Chu 1999]
- 7.5 (assay at); Fusobacterium nucleatum [Fukamachi 2002]
- 7.6 (sharp pH-optiumum); Methanocaldococcus jannaschii [Tchong 2005]
- 8.3; Lactobacillus delbrueckii subsp. bulgaricus [Allegrini 2017]
- 9; Brassica napus [Xie 2013]

pH range:
- 6.5-8.5 (activities at pH 6.5 and 8.5 are less than 20% of that observed at pH 7.6); Methanocaldococcus jannaschii [Tchong 2005]
- 8-9.5 (pH 8.0: about 30% of maximal activity, pH 9.5: about 65% of maximal activity); Brassica napus [Xie 2013]

Temperature optimum:
- 22 °C (assay at); Treponema denticola [Chu 1999]
- 25 °C; Lactobacillus delbrueckii subsp. bulgaricus [Allegrini 2017]
- 37 °C (assay at); Fusobacterium nucleatum, Brassica napus [Fukamachi 2002, Xie 2013]

pI:
- 5.2 (assay at); Brassica napus [Xie 2013]

Thermal stability:
- 100 °C (10 min, 80% loss of activity, wild-type enzyme); Methanocaldococcus jannaschii [Tchong 2005]
- 44 °C (thermal inactivation midpoint); Lactobacillus delbrueckii subsp. bulgaricus [Allegrini 2017]
- 50 °C (significant decrease in enzymatic activity above 50°C); Treponema denticola [Chu 1999]
- 70 °C (30 min, complete inactivation); Treponema denticola [Chu 1999]
- 90 °C (10 min, 22% loss of activity, mutant enzyme C278A); Methanocaldococcus jannaschii [Tchong 2005]
- 90 °C (10 min, 65% loss of activity, mutant enzyme C318S); Methanocaldococcus jannaschii [Tchong 2005]
- 90 °C (10 min, 80% loss of activity, mutant enzyme C325S); Methanocaldococcus jannaschii [Tchong 2005]
- 90 °C (10 min, no loss of activity, wild-type enzyme); Methanocaldococcus jannaschii [Tchong 2005]

Storage:
- -20°C, stable for several months; Lactobacillus delbrueckii subsp. bulgaricus [Allegrini 2017]

Oxidation stability:
- activity is completely lost by incubating the native protein solution in air for 15 min prior to the incubation; Methanocaldococcus jannaschii [Tchong 2005]

Cloning:
- expression as a His-tagged fusion protein in Escherichia coli; Brassica napus [Xie 2013]
- expression in Escherichia coli; Corynebacterium glutamicum, Methanocaldococcus jannaschii, Pseudomonas sp., Treponema denticola, Prevotella intermedia, Lactobacillus delbrueckii subsp. bulgaricus [Wada 2002, Tchong 2005, Yu 2007, Kurzban 1999, Yano 2009, Allegrini 2017]
- expression in Escherichia coli as a His6-tagged fusion protein; Fusobacterium nucleatum [Fukamachi 2002]
- overexpressed in Escherichia coli LC-67; Treponema denticola [Chu 1999]

Purification:
- enzyme purified form Fusobacterium nucleatum cell extract and from recombinant Escherichia coli; Fusobacterium nucleatum [Fukamachi 2002]
- recombinant protein; Lactobacillus delbrueckii subsp. bulgaricus [Allegrini 2017]

Names used:
- aecD; Corynebacterium glutamicum [Wada 2002]
- At5g28030; Brassica napus [Xie 2013]
- CDL; Fusobacterium nucleatum [Fukamachi 2002]
- CFL1_01513; Lactobacillus delbrueckii subsp. bulgaricus [Allegrini 2017]
- cystalysin; Treponema denticola [Chu 1999, Kurzban 1999]
- DES1; Brassica napus, Arabidopsis thaliana [Xie 2013, Scuffi 2014]
- L-cysteine desulfhydrase; Treponema denticola, Methanocaldococcus jannaschii, Arabidopsis thaliana [Chu 1999, Tchong 2005, Scuffi 2014]
- les; Prevotella intermedia [Yano 2009]
- MJ1025 (locus name); Methanocaldococcus jannaschii [Tchong 2005]

References:
[Chu 1999] Chu, L.; Ebersole, J.L.; Kurzban, G.P.; Holt, S.C. Cystalysin, a 46-kDa L-cysteine desulfhydrase from Treponema denticola: biochemical and biophysical characterization (1999), Clin. Infect. Dis., 28, 442-450.
[Wada 2002] Wada, M.; Awano, N.; Haisa, K.; Takagi, H.; Nakamori, S. Purification, characterization and identification of cysteine desulfhydrase of Corynebacterium glutamicum, and its relationship to cysteine production (2002), FEMS Microbiol. Lett., 217, 103-107.
[Tchong 2005] Tchong, S.I.; Xu, H.; White, R.H. L-Cysteine desulfidase: an [4Fe-4S] enzyme isolated from Methanocaldococcus jannaschii that catalyzes the breakdown of L-cysteine into pyruvate, ammonia, and sulfide (2005), Biochemistry, 44, 1659-1670.
[Fukamachi 2002] Fukamachi, H.; Nakano, Y.; Yoshimura, M.; Koga, T. Cloning and characterization of the L-cysteine desulfhydrase gene of Fusobacterium nucleatum (2002), FEMS Microbiol. Lett., 215, 75-80.
[Yu 2007] Yu, Y.; Bai, G.; Liu, C.; Cao, Y.; Geng, P.; Yang, W. One-step elimination of L-cysteine desulfhydrase from crude enzyme extracts of Pseudomonas sp. TS1138 using an immunomagnetic affinity matrix improves the enzymatic production of L-cysteine (2007), J. Chromatogr. B, 853, 247-253.
[Xie 2013] Xie, Y.; Lai, D.; Mao, Y.; Zhang, W.; Shen, W.; Guan, R. Molecular cloning, characterization, and expression analysis of a novel gene encoding L-cysteine desulfhydrase from Brassica napus (2013), Mol. Biotechnol., 54, 737-746.
[Kurzban 1999] Kurzban, G.P.; Chu, L.; Ebersole, J.L.; Holt, S.C. Sulfhemoglobin formation in human erythrocytes by cystalysin, an L-cysteine desulfhydrase from Treponema denticola (1999), Oral Microbiol. Immunol., 14, 153-164.
[Yano 2009] Yano, T.; Fukamachi, H.; Yamamoto, M.; Igarashi, T. Characterization of L-cysteine desulfhydrase from Prevotella intermedia (2009), Oral Microbiol. Immunol., 24, 485-492.
[Scuffi 2014] Scuffi, D.; Alvarez, C.; Laspina, N.; Gotor, C.; Lamattina, L.; Garcia-Mata, C. Hydrogen sulfide generated by L-cysteine desulfhydrase acts upstream of nitric oxide to modulate abscisic acid-dependent stomatal closure (2014), Plant Physiol., 166, 2065-2076.
[Allegrini 2017] Allegrini, A.; Astegno, A.; La Verde, V.; Dominici, P. Characterization of C-S lyase from Lactobacillus delbrueckii subsp. bulgaricus ATCC BAA-365 and its potential role in food flavour applications (2017), J. Biochem., 161, 349-360 .
[Guo 2017] Guo, H.; Zhou, H.; Zhang, J.; Guan, W.; Xu, S.; Shen, W.; Xu, G.; Xie, Y.; Foyer, C.H. L-cysteine desulfhydrase-related H2S production is involved in OsSE5-promoted ammonium tolerance in roots of Oryza sativa (2017), Plant Cell Environ., 40, 1777-1790 .